MNXR101887: NAD kinase dTTP

Reaction: dTDP + H(+) + NADP(+) = dTTP + NAD(+)
Mass and charge balanced.
EC numbers: 2.7.1.23 (NAD(+) kinase)

The same reaction in each source database:
- BiGG NADK5 (NAD kinase dTTP): DTDP C10H13N2O11P2 + H+ + Nicotinamide adenine dinucleotide phosphate = DTTP C10H13N2O14P3 + Nicotinamide adenine dinucleotide
- BiGG NADKd (NAD kinase dTTP): DTDP C10H13N2O11P2 + Nicotinamide adenine dinucleotide phosphate = DTTP C10H13N2O14P3 + Nicotinamide adenine dinucleotide
- ModelSEED rxn10060 (NAD kinase (dTTP); NADK5): NAD + TTP = NADP + H+ + dTDP
- VMH NADK2: Nicotinamide adenine dinucleotide + dTTP => h + Nicotinamide adenine dinucleotide phosphate + dTDP
